riluzole
Type: synthetic organic, approved drug

Targets:
- K2P2.1 [KCNK2] (activator, non-selective; human)
- K2P4.1 [KCNK4] (activator; human; studied at 1-100 µM; PMID 10779373)
- K2P4.1 [KCNK4] (activator, positive, non-selective; human; PMID 10779373)
- KCa2.1 [KCNN1] (activator, agonist; pEC50 4.7; human; PMID 18955585)
- KCa2.2 [Kcnn2] (activator, agonist; pEC50 4.9; rat; PMID 18955585)
- KCa2.3 [KCNN3] (activator, agonist; pEC50 4.9; human; PMID 18955585)
- KCa2.3 [Kcnn3] (activator, agonist; rat; PMID 11378158)
- KCa3.1 [KCNN4] (activator; pIC50 5.7; human; PMID 18955585)
- Kv11.1 [KCNH2] (channel blocker, inhibition; pIC50 4.3; human; PMID 18955585)
- Kv4.2 [Kcnd2] (channel blocker; pIC50 3.9; rat; PMID 18955585)
- Kv4.3 [Kcnd3] (gating inhibitor; pIC50 3.9; rat; PMID 16815868)
- TRPC5 [TRPC5] (activator, activation; pEC50 5.0; human; PMID 24117252)